# probable aminotransferase (PA3759)

Organism: Pseudomonas aeruginosa PAO1
Location: Cytoplasmic
General function: carbohydrate metabolic process
Specific function: carbohydrate binding